UBX6 (SGD:S000003584)
Organism: Saccharomyces cerevisiae S288C
Type: Gene Ontology causal activity model

Annotated activities:
- UBX6 acts in ubiquitin-dependent protein catabolic process [mutant phenotype: PMID 14755638]
- UBX6 has no recorded molecular function [no data found: GO_REF:0000015]
- UBX6 acts in sporulation resulting in formation of a cellular spore [mutant phenotype: PMID 14755638]
Other statements:
- UBX6 (located in nucleus) [direct assay: PMID 14755638]